Curated chemical-gene interactions, Comparative Toxicogenomics Database
Organism: Homo sapiens

The compound analog results in increased expression of protein:
- ICAM1, NFE2L2 (PMID 19427879)

The compound results in decreased activity of protein:
- ALAD (PMID 16140629)

The compound analog results in increased secretion of protein:
- CXCL8 (PMID 19427879)

The compound results in increased expression of mRNA:
- HSPA1A (PMID 8917683)

The compound results in increased expression of protein:
- HSPA1A (PMID 8917683)

The compound analog results in increased phosphorylation of protein:
- MAPK14 (PMID 19427879)

Compound: bromobenzene (MeSH C032036)
